Pathway: peptidoglycan biosynthesis
Organism: Idiomarina loihiensis (strain ATCC BAA-735 / DSM 15497 / L2-TR)

Class: Cell wall biogenesis

Member: D-alanine--D-alanine ligase, gene ddl (IL0438), UniProt Q5R0N1, EC 6.3.2.4
  2 D-alanine + ATP = D-alanyl-D-alanine + ADP + phosphate + H(+) [RHEA:11224]
  Cofactors: Mg(2+), Mn(2+)
  Location: Cytoplasm
  Evidence for the pathway: by sequence model
Member: Probable peptidoglycan glycosyltransferase FtsW, gene ftsW (IL0435), UniProt Q5R0M2, EC 2.4.99.28
  [GlcNAc-(1->4)-Mur2Ac(oyl-L-Ala-gamma-D-Glu-L-Lys-D-Ala-D-Ala)](n)-di-trans,octa-cis-undecaprenyl diphosphate + beta-D-GlcNAc-(1->4)-Mur2Ac(oyl-L-Ala-gamma-D-Glu-L-Lys-D-Ala-D-Ala)-di-trans,octa-cis-undecaprenyl diphosphate = [GlcNAc-(1->4)-Mur2Ac(oyl-L-Ala-gamma-D-Glu-L-Lys-D-Ala-D-Ala)](n+1)-di-trans,octa-cis-undecaprenyl diphosphate + di-trans,octa-cis-undecaprenyl diphosphate + H(+) [RHEA:23708]
  Location: Cell inner membrane; Multi-pass membrane protein
  Evidence for the pathway: by sequence model
Member: Phospho-N-acetylmuramoyl-pentapeptide-transferase, gene mraY (IL0433), UniProt Q5R0M4, EC 2.7.8.13
  UDP-N-acetyl-alpha-D-muramoyl-L-alanyl-gamma-D-glutamyl-meso-2,6-diaminopimeloyl-D-alanyl-D-alanine + di-trans,octa-cis-undecaprenyl phosphate = di-trans,octa-cis-undecaprenyl diphospho-N-acetyl-alpha-D-muramoyl-L-alanyl-D-glutamyl-meso-2,6-diaminopimeloyl-D-alanyl-D-alanine + UMP [RHEA:28386]
  Cofactors: Mg(2+)
  Location: Cell inner membrane; Multi-pass membrane protein
  Evidence for the pathway: by sequence model
Member: UDP-N-acetylglucosamine 1-carboxyvinyltransferase, gene murA (IL0409), UniProt Q5R0J5, EC 2.5.1.7
  phosphoenolpyruvate + UDP-N-acetyl-alpha-D-glucosamine = UDP-N-acetyl-3-O-(1-carboxyvinyl)-alpha-D-glucosamine + phosphate [RHEA:18681]
  Location: Cytoplasm
  Evidence for the pathway: by sequence model
Member: UDP-N-acetylenolpyruvoylglucosamine reductase, gene murB (IL2004), UniProt Q5QY76, EC 1.3.1.98
  UDP-N-acetyl-alpha-D-muramate + NADP(+) = UDP-N-acetyl-3-O-(1-carboxyvinyl)-alpha-D-glucosamine + NADPH + H(+) [RHEA:12248]
  Cofactors: FAD
  Location: Cytoplasm
  Function: Cell wall formation.
  Evidence for the pathway: by sequence model
Member: UDP-N-acetylmuramate--L-alanine ligase, gene murC (IL0437), UniProt Q5R0M0, EC 6.3.2.8
  UDP-N-acetyl-alpha-D-muramate + L-alanine + ATP = UDP-N-acetyl-alpha-D-muramoyl-L-alanine + ADP + phosphate + H(+) [RHEA:23372]
  Location: Cytoplasm
  Function: Cell wall formation.
  Evidence for the pathway: by sequence model
Member: UDP-N-acetylmuramoylalanine--D-glutamate ligase, gene murD (IL0434), UniProt Q5R0M3, EC 6.3.2.9
  UDP-N-acetyl-alpha-D-muramoyl-L-alanine + D-glutamate + ATP = UDP-N-acetyl-alpha-D-muramoyl-L-alanyl-D-glutamate + ADP + phosphate + H(+) [RHEA:16429]
  Location: Cytoplasm
  Function: Cell wall formation. Catalyzes the addition of glutamate to the nucleotide precursor UDP-N-acetylmuramoyl-L-alanine (UMA).
  Evidence for the pathway: by sequence model
Member: UDP-N-acetylglucosamine--N-acetylmuramyl-(pentapeptide) pyrophosphoryl-undecaprenol N-acetylglucosamine transferase, gene murG (IL0436), UniProt Q5R0M1, EC 2.4.1.227
  di-trans,octa-cis-undecaprenyl diphospho-N-acetyl-alpha-D-muramoyl-L-alanyl-D-glutamyl-meso-2,6-diaminopimeloyl-D-alanyl-D-alanine + UDP-N-acetyl-alpha-D-glucosamine = di-trans,octa-cis-undecaprenyl diphospho-[N-acetyl-alpha-D-glucosaminyl-(1->4)]-N-acetyl-alpha-D-muramoyl-L-alanyl-D-glutamyl-meso-2,6-diaminopimeloyl-D-alanyl-D-alanine + UDP + H(+) [RHEA:31227]
  Location: Cell inner membrane; Peripheral membrane protein; Cytoplasmic side
  Function: Cell wall formation. Catalyzes the transfer of a GlcNAc subunit on undecaprenyl-pyrophosphoryl-MurNAc-pentapeptide (lipid intermediate I) to form undecaprenyl-pyrophosphoryl-MurNAc-(pentapeptide)GlcNAc (lipid intermediate II).
  Evidence for the pathway: by sequence model
